MNXR135045: Deoxyguanosine 5'-triphosphate:DNA deoxynucleotidyltransferase (DNA-directed)

Reaction: diphosphate (MNXM11) = dGTP (MNXM344)
Not balanced or not checked.
Compounds:
- diphosphate (MNXM11; chebi:33019), HO7P2, charge -3, SMILES [H]OP(=O)([O-])OP(=O)([O-])[O-]
- dGTP (MNXM344; chebi:61429), C10H12N5O13P3, charge -4, SMILES NC1=NC2=C(N=CN2[C@H]2C[C@H](O)[C@@H](COP(=O)([O-])OP(=O)([O-])OP(=O)([O-])[O-])O2)C(=O)N1
EC numbers: 2.7.7.7 (DNA-directed DNA polymerase)

The same reaction in each source database:
- ModelSEED rxn05817 (Deoxyguanosine 5'-triphosphate:DNA deoxynucleotidyltransferase (DNA-directed); Deoxyguanosine 5'-triphosphate:DNA deoxynucleotidyltransferase; R00376): dGTP = PPi
